Pathway figure: Mannan-Binding Lectin Regulates the Th17/Treg Axis Through JAK/STAT and TGFB/SMAD Signaling Against Candida albicans Infection
Paper: Mannan-Binding Lectin Regulates the Th17/Treg Axis Through JAK/STAT and TGF-β/SMAD Signaling Against Candida albicans Infection. Fanping Wang, et al. J Inflamm Res. 2022;15:1797-1810. PMC8923702, F7
Candidate Homo sapiens genes, from OCR of the figure and alias matching: SMAD2, SMAD3, CD4, SMAD4, STAT3, JAK2, JAK3, SOCS3

Caption: Model of MBL regulating the Th17/Treg balance in C. albicans infection. (1) MBL efficiently inhibits C. albicans infection; (2) MBL inhibits the expression of TGF-β and IL-6 after infection; (3) TGF-β interacts with its receptor, TGF-βR, to activate Foxp3 through the SMAD3/4 signaling pathway; in addition, IL-6 interacts with IL-6R to activates Foxp3 through the JAK3/STAT5 signaling pathway; (4) TGF-β interacts with TGF-βR to activate SMAD2/4 signaling pathway and stimulate RORγt; (5) Foxp3 promotes the differentiation of CD4+ T cells into the Treg subgroup, whereas RORγt promotes the differentiation of CD4+ T cells into the Th17 subgroup; (6) MBL regulates inflammatory responses by promoting changes in the Th17/Treg balance.
